Reaction: 2,4-Dinitrophenyl phosphate (MNXM165620) + H2O (WATER) = H(+) (MNXM1) + 2,4-dinitrophenol (MNXM34532) + phosphate (MNXM9)
Mass and charge balanced.

The same reaction in each source database:
- SABIO-RK: H2O + 2,4-Dinitrophenyl phosphate = Phosphate + 2,4-Dinitrophenol

Names: alkaline phosphatase
EC numbers: 3.1.3.1 (alkaline phosphatase)
Source identifiers: SABIO-RK 10452
MetaNetX MNXR129729
